a D-alpha-amino acid + A + H2O = a 2-oxocarboxylate + AH2 + NH4(+)
Rhea reaction RHEA:18125

Left side:
- a D-alpha-amino acid [D-α-amino acid zwitterion]: CHEBI:59871; formula C2H4NO2R, charge 0; SMILES *[C@@H]([NH3+])C(=O)[O-]
- A [hydrogen acceptor]: CHEBI:13193; formula R, charge 0; SMILES *
- H2O [water]: CHEBI:15377; formula H2O, charge 0; SMILES O
Right side:
- a 2-oxocarboxylate [2-oxo monocarboxylic acid anion]: CHEBI:35179; formula C2O3R, charge -1; SMILES [1*]C(=O)C(=O)[O-]
- AH2 [hydrogen donor]: CHEBI:17499; formula H2R, charge 0; SMILES [H]*[H]
- NH4(+) [ammonium]: CHEBI:28938; formula H4N, charge 1; SMILES [NH4+]
Reaction SMILES (left to right): *[C@@H]([NH3+])C(=O)[O-].*.[H]O[H]>>[1*]C(=O)C(=O)[O-].[H]*[H].[H][N+]([H])([H])[H]
Status: approved, chemically balanced.
Gene Ontology function: GO:0008718 D-amino-acid dehydrogenase activity
Cross-references: KEGG R07166
General form of 5 reaction(s):
- D-valine + A + H2O = 3-methyl-2-oxobutanoate + AH2 + NH4(+) (RHEA:37219)
- D-asparagine + A + H2O = 2-oxosuccinamate + AH2 + NH4(+) (RHEA:37255)
- D-arginine + A + H2O = 5-guanidino-2-oxopentanoate + AH2 + NH4(+) (RHEA:43572)
- a D-alpha-amino acid + a quinone + H2O = a 2-oxocarboxylate + a quinol + NH4(+) (RHEA:45996)
- D-alanine + A + H2O = pyruvate + AH2 + NH4(+) (RHEA:55948)

Enzymes curated in Swiss-Prot (170 proteins, 164 organisms):
- Escherichia coli (strain K12): dadA, D-amino acid dehydrogenase (P0A6J5; experimental; PMID:13292, PMID:15358424)
- Pseudomonas aeruginosa (strain ATCC 15692 / DSM 22644 / CIP 104116 / JCM 14847 / LMG 12228 / 1C / PRS 101 / PAO1): dadA1, D-amino acid dehydrogenase 1 (Q9HTQ0; experimental; PMID:21378189); dadA2, D-amino acid dehydrogenase 2 (Q9HU99); dauA, FAD-dependent catabolic D-arginine dehydrogenase DauA (Q9HXE3; experimental; PMID:19850617, PMID:20809650)
- Acinetobacter baumannii (strain AB0057): dadA, D-amino acid dehydrogenase (B7I1Q9; by sequence model)
- Acinetobacter baumannii (strain AB307-0294): dadA, D-amino acid dehydrogenase (B7H2E9; by sequence model)
- Acinetobacter baumannii (strain ATCC 17978 / DSM 105126 / CIP 53.77 / LMG 1025 / NCDC KC755 / 5377): dadA, D-amino acid dehydrogenase (A3M0Z0; by sequence model)
- Acinetobacter baumannii (strain AYE): dadA, D-amino acid dehydrogenase (B0V6N4; by sequence model)
- Acinetobacter baumannii (strain SDF): dadA, D-amino acid dehydrogenase (B0VNF5; by sequence model)
- Acinetobacter baylyi (strain ATCC 33305 / BD413 / ADP1): dadA, D-amino acid dehydrogenase (Q6FFR5; by sequence model)
- Aeromonas hydrophila subsp. hydrophila (strain ATCC 7966 / DSM 30187 / BCRC 13018 / CCUG 14551 / JCM 1027 / KCTC 2358 / NCIMB 9240 / NCTC 8049): dadA, D-amino acid dehydrogenase (A0KJP1; by sequence model)
- Aeromonas salmonicida (strain A449): dadA, D-amino acid dehydrogenase (A4SNB0; by sequence model)
- Agrobacterium fabrum (strain C58 / ATCC 33970) (Agrobacterium tumefaciens (strain C58)): dadA, D-amino acid dehydrogenase (P58739; by sequence model)
- Azorhizobium caulinodans (strain ATCC 43989 / DSM 5975 / JCM 20966 / LMG 6465 / NBRC 14845 / NCIMB 13405 / ORS 571): dadA, D-amino acid dehydrogenase (A8I711; by sequence model)
- Azotobacter vinelandii (strain DJ / ATCC BAA-1303): dadA, D-amino acid dehydrogenase (C1DJZ7; by sequence model)
- Bordetella bronchiseptica (strain ATCC BAA-588 / NCTC 13252 / RB50) (Alcaligenes bronchisepticus): dadA, D-amino acid dehydrogenase (Q7WI07; by sequence model)
- Bordetella parapertussis (strain 12822 / ATCC BAA-587 / NCTC 13253): dadA, D-amino acid dehydrogenase (Q7W641; by sequence model)
- Bordetella petrii (strain ATCC BAA-461 / DSM 12804 / CCUG 43448 / CIP 107267 / Se-1111R): dadA, D-amino acid dehydrogenase (A9IP97; by sequence model)
- Bradyrhizobium diazoefficiens (strain JCM 10833 / BCRC 13528 / IAM 13628 / NBRC 14792 / USDA 110): dadA, D-amino acid dehydrogenase (Q89T28; by sequence model)
- Brucella abortus (strain 2308): dadA, D-amino acid dehydrogenase (Q2YIL0; by sequence model)
- Brucella abortus (strain S19): dadA, D-amino acid dehydrogenase (B2SDA2; by sequence model)
- Brucella abortus biovar 1 (strain 9-941): dadA, D-amino acid dehydrogenase (Q579E2; by sequence model)
- Brucella anthropi (strain ATCC 49188 / DSM 6882 / CCUG 24695 / JCM 21032 / LMG 3331 / NBRC 15819 / NCTC 12168 / Alc 37) (Ochrobactrum anthropi): dadA, D-amino acid dehydrogenase (A6WYV7; by sequence model)
- Brucella canis (strain ATCC 23365 / NCTC 10854 / RM-666): dadA, D-amino acid dehydrogenase (A9MCK4; by sequence model)
- Brucella melitensis biotype 1 (strain ATCC 23456 / CCUG 17765 / NCTC 10094 / 16M): dadA, D-amino acid dehydrogenase (Q8YD04; by sequence model)
- Brucella melitensis biotype 2 (strain ATCC 23457): dadA, D-amino acid dehydrogenase (C0RM68; by sequence model)
- Brucella ovis (strain ATCC 25840 / 63/290 / NCTC 10512): dadA, D-amino acid dehydrogenase (A5VVJ0; by sequence model)
- Brucella suis (strain ATCC 23445 / NCTC 10510): dadA, D-amino acid dehydrogenase (A9WVT6; by sequence model)
- Brucella suis biovar 1 (strain 1330): dadA, D-amino acid dehydrogenase (Q8FVC0; by sequence model)
- Burkholderia ambifaria (strain ATCC BAA-244 / DSM 16087 / CCUG 44356 / LMG 19182 / AMMD) (Burkholderia cepacia (strain AMMD)): dadA, D-amino acid dehydrogenase (Q0BH74; by sequence model)
- Burkholderia ambifaria (strain MC40-6): dadA, D-amino acid dehydrogenase (B1YV52; by sequence model)
- Burkholderia cenocepacia (strain ATCC BAA-245 / DSM 16553 / LMG 16656 / NCTC 13227 / J2315 / CF5610) (Burkholderia cepacia (strain J2315)): dadA, D-amino acid dehydrogenase (B4EAP1; by sequence model)
- Burkholderia cenocepacia (strain HI2424): dadA, D-amino acid dehydrogenase (A0K5P0; by sequence model)
- Burkholderia lata (strain ATCC 17760 / DSM 23089 / LMG 22485 / NCIMB 9086 / R18194 / 383): dadA, D-amino acid dehydrogenase (Q39IE1; by sequence model)
- Burkholderia mallei (strain ATCC 23344): dadA, D-amino acid dehydrogenase (Q62M46; by sequence model)
- Burkholderia mallei (strain NCTC 10229): dadA, D-amino acid dehydrogenase (A2S4P8; by sequence model)
- Burkholderia mallei (strain NCTC 10247): dadA, D-amino acid dehydrogenase (A3MHR1; by sequence model)
- Burkholderia mallei (strain SAVP1): dadA, D-amino acid dehydrogenase (A1V6K0; by sequence model)
- Burkholderia multivorans (strain ATCC 17616 / 249): dadA, D-amino acid dehydrogenase (A9ADT7; by sequence model)
- Burkholderia orbicola (strain AU 1054): dadA, D-amino acid dehydrogenase (Q1BY09; by sequence model)
- Burkholderia orbicola (strain MC0-3): dadA, D-amino acid dehydrogenase (B1JXT8; by sequence model)
- Burkholderia pseudomallei (strain 1106a): dadA, D-amino acid dehydrogenase (A3NXU9; by sequence model)
- Burkholderia pseudomallei (strain 1710b): dadA, D-amino acid dehydrogenase (Q3JQ00; by sequence model)
- Burkholderia pseudomallei (strain 668): dadA, D-amino acid dehydrogenase (A3NC12; by sequence model)
- Burkholderia pseudomallei (strain K96243): dadA, D-amino acid dehydrogenase (Q63S25; by sequence model)
- Burkholderia thailandensis (strain ATCC 700388 / DSM 13276 / CCUG 48851 / CIP 106301 / E264): dadA, D-amino acid dehydrogenase (Q2SY06; by sequence model)
- Burkholderia vietnamiensis (strain G4 / LMG 22486) (Burkholderia cepacia (strain R1808)): dadA, D-amino acid dehydrogenase (A4JCJ3; by sequence model)
- Cereibacter sphaeroides (strain ATCC 17023 / DSM 158 / JCM 6121 / CCUG 31486 / LMG 2827 / NBRC 12203 / NCIMB 8253 / ATH 2.4.1.) (Rhodobacter sphaeroides): dadA, D-amino acid dehydrogenase (Q3IXK6; by sequence model)
- Cereibacter sphaeroides (strain ATCC 17029 / ATH 2.4.9) (Rhodobacter sphaeroides): dadA, D-amino acid dehydrogenase (A3PRF6; by sequence model)
- Chromobacterium violaceum (strain ATCC 12472 / DSM 30191 / JCM 1249 / CCUG 213 / NBRC 12614 / NCIMB 9131 / NCTC 9757 / MK): dadA, D-amino acid dehydrogenase (Q7NWR6; by sequence model)
- Chromohalobacter israelensis (strain ATCC BAA-138 / DSM 3043 / CIP 106854 / NCIMB 13768 / 1H11) (Chromohalobacter salexigens): dadA, D-amino acid dehydrogenase (Q1QXY5; by sequence model)
- Citrobacter koseri (strain ATCC BAA-895 / CDC 4225-83 / SGSC4696): dadA, D-amino acid dehydrogenase (A8AFS0; by sequence model)
- Cronobacter sakazakii (strain ATCC BAA-894) (Enterobacter sakazakii): dadA, D-amino acid dehydrogenase (A7MKD3; by sequence model)
- Dechloromonas aromatica (strain RCB): dadA, D-amino acid dehydrogenase (Q479B1; by sequence model)
- Delftia acidovorans (strain DSM 14801 / SPH-1): dadA, D-amino acid dehydrogenase (A9BU40; by sequence model)
- Ectopseudomonas mendocina (strain ymp) (Pseudomonas mendocina): dadA, D-amino acid dehydrogenase (A4XNV3; by sequence model)
- Edwardsiella ictaluri (strain 93-146): dadA, D-amino acid dehydrogenase (C5B9W5; by sequence model)
- Enterobacter sp. (strain 638): dadA, D-amino acid dehydrogenase (A4WBF2; by sequence model)
- Erwinia tasmaniensis (strain DSM 17950 / CFBP 7177 / CIP 109463 / NCPPB 4357 / Et1/99): dadA, D-amino acid dehydrogenase (B2VJ51; by sequence model)
- Escherichia coli (strain 55989 / EAEC): dadA, D-amino acid dehydrogenase (B7LGU9; by sequence model)
- Escherichia coli (strain ATCC 8739 / DSM 1576 / NBRC 3972 / NCIMB 8545 / WDCM 00012 / Crooks): dadA, D-amino acid dehydrogenase (B1IUA3; by sequence model)
- Escherichia coli (strain K12 / DH10B): dadA, D-amino acid dehydrogenase (B1XA76; by sequence model)
- Escherichia coli (strain K12 / MC4100 / BW2952): dadA, D-amino acid dehydrogenase (C4ZTN0; by sequence model)
- Escherichia coli (strain SE11): dadA, D-amino acid dehydrogenase (B6I9Q0; by sequence model)
- Escherichia coli O127:H6 (strain E2348/69 / EPEC): dadA, D-amino acid dehydrogenase (B7UQ73; by sequence model)
- Escherichia coli O139:H28 (strain E24377A / ETEC): dadA, D-amino acid dehydrogenase (A7ZKW0; by sequence model)
- Escherichia coli O157:H7: dadA, D-amino acid dehydrogenase (P0A6J7)
- Escherichia coli O17:K52:H18 (strain UMN026 / ExPEC): dadA, D-amino acid dehydrogenase (B7N3Z3; by sequence model)
- Escherichia coli O45:K1 (strain S88 / ExPEC): dadA, D-amino acid dehydrogenase (B7MK86; by sequence model)
- Escherichia coli O6:H1 (strain CFT073 / ATCC 700928 / UPEC): dadA, D-amino acid dehydrogenase (P0A6J6)
- Escherichia coli O6:K15:H31 (strain 536 / UPEC): dadA, D-amino acid dehydrogenase (Q0TII6; by sequence model)
- Escherichia coli O7:K1 (strain IAI39 / ExPEC): dadA, D-amino acid dehydrogenase (B7NJF1; by sequence model)
- Escherichia coli O8 (strain IAI1): dadA, D-amino acid dehydrogenase (B7LXA3; by sequence model)
- Escherichia coli O81 (strain ED1a): dadA, D-amino acid dehydrogenase (B7MTW7; by sequence model)
- Escherichia coli O9:H4 (strain HS): dadA, D-amino acid dehydrogenase (A7ZZC3; by sequence model)
- Escherichia fergusonii (strain ATCC 35469 / DSM 13698 / CCUG 18766 / IAM 14443 / JCM 21226 / LMG 7866 / NBRC 102419 / NCTC 12128 / CDC 0568-73): dadA, D-amino acid dehydrogenase (B7LSJ5; by sequence model)
- Gillisella ampelina (strain ATCC BAA-846 / DSM 112012 / S4) (Agrobacterium vitis): dadA, D-amino acid dehydrogenase (B9K2I7; by sequence model)
- Granulibacter bethesdensis (strain ATCC BAA-1260 / CGDNIH1): dadA, D-amino acid dehydrogenase (Q0BUV2; by sequence model)
- Klebsiella aerogenes (Enterobacter aerogenes): dadA, D-amino acid dehydrogenase (O30745)
- Klebsiella pneumoniae subsp. pneumoniae (strain ATCC 700721 / MGH 78578): dadA, D-amino acid dehydrogenase (A6TAW4; by sequence model)
- Klebsiella variicola (strain 342) (Klebsiella pneumoniae): dadA, D-amino acid dehydrogenase (B5XQ81; by sequence model)
- Mesorhizobium japonicum (strain LMG 29417 / CECT 9101 / MAFF 303099) (Mesorhizobium loti (strain MAFF 303099)): dadA3, D-amino acid dehydrogenase 3 (Q981X2); dadA2, D-amino acid dehydrogenase 2 (Q98B75); dadA1, D-amino acid dehydrogenase 1 (Q98F08)
- Methylobacillus flagellatus (strain ATCC 51484 / DSM 6875 / VKM B-1610 / KT): dadA, D-amino acid dehydrogenase (Q1H378; by sequence model)
- Methylobacterium nodulans (strain LMG 21967 / CNCM I-2342 / ORS 2060): dadA, D-amino acid dehydrogenase (B8IJ86; by sequence model)
- Methylobacterium radiotolerans (strain ATCC 27329 / DSM 1819 / JCM 2831 / NBRC 15690 / NCIMB 10815 / 0-1): dadA, D-amino acid dehydrogenase (B1M860; by sequence model)
- Methylobacterium sp. (strain 4-46): dadA, D-amino acid dehydrogenase (B0UBI8; by sequence model)
- Neisseria gonorrhoeae (strain ATCC 700825 / FA 1090): dadA, D-amino acid dehydrogenase (Q5F5W1; by sequence model)
- Neisseria gonorrhoeae (strain NCCP11945): dadA, D-amino acid dehydrogenase (B4RR07; by sequence model)
- Neisseria meningitidis serogroup A / serotype 4A (strain DSM 15465 / Z2491): dadA, D-amino acid dehydrogenase (Q9JX24; by sequence model)
- Neisseria meningitidis serogroup B (strain ATCC BAA-335 / MC58): dadA, D-amino acid dehydrogenase (Q9K1H5; by sequence model)
- Neisseria meningitidis serogroup C (strain 053442): dadA, D-amino acid dehydrogenase (A9M3T2; by sequence model)
- Neisseria meningitidis serogroup C / serotype 2a (strain ATCC 700532 / DSM 15464 / FAM18): dadA, D-amino acid dehydrogenase (A1KRK7; by sequence model)
- Paraburkholderia phymatum (strain DSM 17167 / CIP 108236 / LMG 21445 / STM815) (Burkholderia phymatum): dadA, D-amino acid dehydrogenase (B2JF25; by sequence model)
- Paraburkholderia phytofirmans (strain DSM 17436 / LMG 22146 / PsJN) (Burkholderia phytofirmans): dadA, D-amino acid dehydrogenase (B2T612; by sequence model)
- Paraburkholderia xenovorans (strain LB400): dadA, D-amino acid dehydrogenase (Q13VE3; by sequence model)
- Paracoccus denitrificans (strain Pd 1222): dadA, D-amino acid dehydrogenase (A1B072; by sequence model)
- Paramagnetospirillum magneticum (strain ATCC 700264 / AMB-1) (Magnetospirillum magneticum): dadA, D-amino acid dehydrogenase (Q2W3H2; by sequence model)
- Pectobacterium atrosepticum (strain SCRI 1043 / ATCC BAA-672) (Erwinia carotovora subsp. atroseptica): dadA, D-amino acid dehydrogenase (Q6D4N9; by sequence model)
- Pectobacterium carotovorum subsp. carotovorum (strain PC1): dadA, D-amino acid dehydrogenase (C6DGU9; by sequence model)
- Phenylobacterium zucineum (strain HLK1): dadA, D-amino acid dehydrogenase (B4RBL4; by sequence model)
- Photorhabdus laumondii subsp. laumondii (strain DSM 15139 / CIP 105565 / TT01) (Photorhabdus luminescens subsp. laumondii): dadA, D-amino acid dehydrogenase (Q7N3Z6; by sequence model)
- Proteus mirabilis (strain HI4320): dadA, D-amino acid dehydrogenase (B4EXU2; by sequence model)
- Pseudomonas entomophila (strain DSM 28517 / CCUG 61470 / CECT 7985 / L48): dadA, D-amino acid dehydrogenase (Q1I2V6; by sequence model)
- Pseudomonas putida (strain ATCC 47054 / DSM 6125 / CFBP 8728 / NCIMB 11950 / KT2440): dadA2, D-amino acid dehydrogenase 2 (Q88CB1); dadA1, D-amino acid dehydrogenase 1 (Q88EM0)
- Pseudomonas putida (strain ATCC 700007 / DSM 6899 / JCM 31910 / BCRC 17059 / LMG 24140 / F1): dadA, D-amino acid dehydrogenase (A5WAY8; by sequence model)
- Pseudomonas putida (strain GB-1): dadA, D-amino acid dehydrogenase (B0KQ74; by sequence model)
- Pseudomonas putida (strain W619): dadA, D-amino acid dehydrogenase (B1J4P3; by sequence model)
- Pseudomonas savastanoi pv. phaseolicola (strain 1448A / Race 6) (Pseudomonas syringae pv. phaseolicola (strain 1448A / Race 6)): dadA, D-amino acid dehydrogenase (Q48PZ1; by sequence model)
- Pseudomonas syringae pv. syringae (strain B728a): dadA, D-amino acid dehydrogenase (Q4ZZW4; by sequence model)
- Pseudomonas syringae pv. tomato (strain ATCC BAA-871 / DC3000): dadA, D-amino acid dehydrogenase (Q88BB6; by sequence model)
- Ralstonia nicotianae (strain ATCC BAA-1114 / GMI1000) (Ralstonia solanacearum): dadA2, D-amino acid dehydrogenase 2 (Q8XX54); dadA1, D-amino acid dehydrogenase 1 (Q8Y0W7)
- Rhizobium johnstonii (strain DSM 114642 / LMG 32736 / 3841) (Rhizobium leguminosarum bv. viciae): dadA, D-amino acid dehydrogenase (Q9RAE6; by sequence model)
- Rhizobium rhizogenes (strain K84 / ATCC BAA-868) (Agrobacterium radiobacter): dadA, D-amino acid dehydrogenase (B9JI94; by sequence model)
- Rhizorhabdus wittichii (strain DSM 6014 / CCUG 31198 / JCM 15750 / NBRC 105917 / EY 4224 / RW1) (Sphingomonas wittichii): dadA, D-amino acid dehydrogenase (A5V4F9; by sequence model)
- Rhodopseudomonas palustris (strain HaA2): dadA, D-amino acid dehydrogenase (Q2IZZ7; by sequence model)
- Salmonella agona (strain SL483): dadA, D-amino acid dehydrogenase (B5F4E4; by sequence model)
- Salmonella arizonae (strain ATCC BAA-731 / CDC346-86 / RSK2980): dadA, D-amino acid dehydrogenase (A9MP60; by sequence model)
- Salmonella choleraesuis (strain SC-B67): dadA, D-amino acid dehydrogenase (Q57NK9; by sequence model)
- Salmonella dublin (strain CT_02021853): dadA, D-amino acid dehydrogenase (B5FTN1; by sequence model)
- Salmonella enteritidis PT4 (strain P125109): dadA, D-amino acid dehydrogenase (B5R2W7; by sequence model)
- Salmonella heidelberg (strain SL476): dadA, D-amino acid dehydrogenase (B4TKD3; by sequence model)
- Salmonella newport (strain SL254): dadA, D-amino acid dehydrogenase (B4SUJ5; by sequence model)
- Salmonella paratyphi A (strain AKU_12601): dadA, D-amino acid dehydrogenase (B5BI50; by sequence model)
- Salmonella paratyphi A (strain ATCC 9150 / SARB42): dadA, D-amino acid dehydrogenase (Q5PCU1; by sequence model)
- Salmonella paratyphi B (strain ATCC BAA-1250 / SPB7): dadA, D-amino acid dehydrogenase (A9MVW7; by sequence model)
- Salmonella paratyphi C (strain RKS4594): dadA, D-amino acid dehydrogenase (C0Q330; by sequence model)
- Salmonella schwarzengrund (strain CVM19633): dadA, D-amino acid dehydrogenase (B4TXX3; by sequence model)
- Salmonella typhi: dadA, D-amino acid dehydrogenase (Q8Z687; by sequence model)
- Salmonella typhimurium (strain LT2 / SGSC1412 / ATCC 700720): dadA, D-amino acid dehydrogenase (Q8ZP17; by sequence model)
- Serratia proteamaculans (strain 568): dadA, D-amino acid dehydrogenase (A8GFF7; by sequence model)
- Shigella boydii serotype 18 (strain CDC 3083-94 / BS512): dadA, D-amino acid dehydrogenase (B2TZB5; by sequence model)
- Shigella boydii serotype 4 (strain Sb227): dadA, D-amino acid dehydrogenase (Q31ZN0; by sequence model)
- Shigella dysenteriae serotype 1 (strain Sd197): dadA, D-amino acid dehydrogenase (Q32H27; by sequence model)
- Shigella flexneri: dadA, D-amino acid dehydrogenase (Q7UCT6; by sequence model)
- Shigella flexneri serotype 5b (strain 8401): dadA, D-amino acid dehydrogenase (Q0T5L2; by sequence model)
- Shigella sonnei (strain Ss046): dadA, D-amino acid dehydrogenase (Q3Z2V9; by sequence model)
- Sinorhizobium medicae (strain WSM419) (Ensifer medicae): dadA, D-amino acid dehydrogenase (A6UB96; by sequence model)
- Stenotrophomonas maltophilia (strain K279a): dadA, D-amino acid dehydrogenase (B2FLQ1; by sequence model)
- Stenotrophomonas maltophilia (strain R551-3): dadA, D-amino acid dehydrogenase (B4SIE4; by sequence model)
- Stutzerimonas stutzeri (strain A1501) (Pseudomonas stutzeri): dadA, D-amino acid dehydrogenase (A4VGT8; by sequence model)
- Vibrio atlanticus (strain LGP32) (Vibrio splendidus (strain Mel32)): dadA, D-amino acid dehydrogenase (B7VMK8; by sequence model)
- Vibrio cholerae serotype O1 (strain ATCC 39315 / El Tor Inaba N16961): dadA, D-amino acid dehydrogenase (Q9KTV1; by sequence model)
- Vibrio cholerae serotype O1 (strain ATCC 39541 / Classical Ogawa 395 / O395): dadA, D-amino acid dehydrogenase (A5F3D0; by sequence model)
- Vibrio cholerae serotype O1 (strain M66-2): dadA, D-amino acid dehydrogenase (C3LT39; by sequence model)
- Vibrio vulnificus (strain CMCP6): dadA, D-amino acid dehydrogenase (Q8DF11; by sequence model)
- Vibrio vulnificus (strain YJ016): dadA, D-amino acid dehydrogenase (Q7MND7; by sequence model)
- Xanthobacter versatilis: dadA, D-amino acid dehydrogenase (A7IHQ4; by sequence model)
- Xanthomonas campestris pv. campestris (strain 8004): dadA, D-amino acid dehydrogenase (Q4UQB4; by sequence model)
- Xanthomonas campestris pv. campestris (strain ATCC 33913 / DSM 3586 / NCPPB 528 / LMG 568 / P 25): dadA, D-amino acid dehydrogenase (Q8P4Q9; by sequence model)
- Xanthomonas campestris pv. campestris (strain B100): dadA, D-amino acid dehydrogenase (B0RWG2; by sequence model)
- Xanthomonas citri pv. citri (strain 306): dadA, D-amino acid dehydrogenase (Q8PGC9; by sequence model)
- Xanthomonas euvesicatoria pv. vesicatoria (strain 85-10) (Xanthomonas campestris pv. vesicatoria): dadA, D-amino acid dehydrogenase (Q3BNX3; by sequence model)
- Xylella fastidiosa (strain 9a5c): dadA, D-amino acid dehydrogenase (Q9PF27; by sequence model)
- Xylella fastidiosa (strain M12): dadA, D-amino acid dehydrogenase (B0U4V3; by sequence model)
- Xylella fastidiosa (strain M23): dadA, D-amino acid dehydrogenase (B2I8Y3; by sequence model)
- Xylella fastidiosa (strain Temecula1 / ATCC 700964): dadA, D-amino acid dehydrogenase (Q87AK0; by sequence model)
- Yersinia enterocolitica serotype O:8 / biotype 1B (strain NCTC 13174 / 8081): dadA, D-amino acid dehydrogenase (A1JQN9; by sequence model)
- Yersinia pestis: dadA, D-amino acid dehydrogenase (Q8ZEL7; by sequence model)
- Yersinia pestis (strain Pestoides F): dadA, D-amino acid dehydrogenase (A4TJC4; by sequence model)
- Yersinia pestis bv. Antiqua (strain Angola): dadA, D-amino acid dehydrogenase (A9R9D3; by sequence model)
- Yersinia pestis bv. Antiqua (strain Antiqua): dadA, D-amino acid dehydrogenase (Q1C7V0; by sequence model)
- Yersinia pestis bv. Antiqua (strain Nepal516): dadA, D-amino acid dehydrogenase (Q1CJ86; by sequence model)
- Yersinia pseudotuberculosis serotype I (strain IP32953): dadA, D-amino acid dehydrogenase (Q66AQ6; by sequence model)
- Yersinia pseudotuberculosis serotype IB (strain PB1/+): dadA, D-amino acid dehydrogenase (B2K3Q3; by sequence model)
- Yersinia pseudotuberculosis serotype O:1b (strain IP 31758): dadA, D-amino acid dehydrogenase (A7FI92; by sequence model)
- Yersinia pseudotuberculosis serotype O:3 (strain YPIII): dadA, D-amino acid dehydrogenase (B1JLH4; by sequence model)

Literature: PMID:20809650, PMID:19850617
